Organism: Escherichia coli K-12 MG1655
Location: Cell inner membrane; Multi-pass membrane protein
General function: Involved in ATP binding

Gene Ontology
Component: cell part; membrane
Function: active transmembrane transporter activity; adenyl nucleotide binding; adenyl ribonucleotide binding; ATP binding; ATPase activity, coupled to transmembrane movement of substances; binding; nucleoside binding; P-P-bond-hydrolysis-driven transmembrane transporter activity; primary active transmembrane transporter activity; purine nucleoside binding; transmembrane transporter activity; transporter activity
Process: establishment of localization; transport

References
PMID 9278503, PMID 15919996, PMID 16738553, PMID 8905232

Protein: Inner membrane transport permease ybhR (ybhR, b0792, UniProt P0AFP9)